Organism: Polynucleobacter asymbioticus (strain DSM 18221 / CIP 109841 / QLW-P1DMWA-1) (Polynucleobacter necessarius subsp. asymbioticus)

Sub-pathway: 7,8-dihydroneopterin triphosphate from GTP
Step 1 of 1: GTP cyclohydrolase FolE2, gene folE2 (Pnuc_1703), UniProt A4SZK2, EC 3.5.4.16
  GTP + H2O = 7,8-dihydroneopterin 3'-triphosphate + formate + H(+) [RHEA:17473]
  Evidence for the pathway: by sequence model

Pathway: 7,8-dihydroneopterin triphosphate biosynthesis (cofactor biosynthesis) in Polynucleobacter asymbioticus (strain DSM 18221 / CIP 109841 / QLW-P1DMWA-1) (Polynucleobacter necessarius subsp. asymbioticus).
